Reaction: UDP (MNXM1102128) + H(+) (MNXM1) + quercetin 3,7-di-O-beta-D-glucoside (MNXM732514) = UDP-alpha-D-glucose (MNXM1364019) + quercetin 7-O-beta-D-glucoside (MNXM739092)
Mass and charge balanced.
Compounds:
- UDP (MNXM1102128; chebi:58223), C9H11N2O12P2, charge -3, SMILES O=C1C=CN([C@@H]2O[C@H](COP(=O)([O-])OP(=O)([O-])[O-])[C@@H](O)[C@H]2O)C(=O)N1
- H(+) (MNXM1; mnx:PROTON), H, charge 1, SMILES [H+]
- quercetin 3,7-di-O-beta-D-glucoside (MNXM732514; chebi:131497), C27H30O17, charge 0, SMILES O=C1C(O[C@@H]2O[C@H](CO)[C@@H](O)[C@H](O)[C@H]2O)=C(C2=CC(O)=C(O)C=C2)OC2=CC(O[C@@H]3O[C@H](CO)[C@@H](O)[C@H](O)[C@H]3O)=CC(O)=C12
- UDP-alpha-D-glucose (MNXM1364019; chebi:58885), C15H22N2O17P2, charge -2, SMILES O=C1C=CN([C@@H]2O[C@H](COP(=O)([O-])OP(=O)([O-])O[C@H]3O[C@H](CO)[C@@H](O)[C@H](O)[C@H]3O)[C@@H](O)[C@H]2O)C(=O)N1
- quercetin 7-O-beta-D-glucoside (MNXM739092; chebi:28529), C21H20O12, charge 0, SMILES O=C1C(O)=C(C2=CC(O)=C(O)C=C2)OC2=C1C(O)=CC(O[C@@H]1O[C@H](CO)[C@@H](O)[C@H](O)[C@H]1O)=C2

The same reaction in each source database:
- MetaCyc: UDP-alpha-D-glucose + quercetin 7-O-glucoside => quercetin 3,7-O-diglucoside + UDP
- ModelSEED: UDP-glucose + Quercetin 7-O-glucoside = UDP + quercetin 3,7-O-diglucoside

Names: quercetin-3-O-glucosyltransferase
EC numbers: 2.4.1
Source identifiers: MetaCyc RXN-13767, ModelSEED rxn45745
MetaNetX MNXR143869
